sulfur metabolism in an organism that the file does not name
Subsystem of OptFlux repository model iJK849, a genome-scale metabolic model of an organism that the file does not name. It holds 1 reaction.

Boundary reactions, cytosol, both ways: sulf.